MNXR203080: reaction in the MetaNetX namespace

Reaction: L-ribulose (MNXM1371689) + phosphate (MNXM9) = L-ribulose 5-phosphate (MNXM901) + H2O (WATER)
Mass and charge balanced.
Compounds:
- L-ribulose (MNXM1371689; chebi:16880), C5H10O5, charge 0, SMILES O=C(CO)[C@@H](O)[C@@H](O)CO
- phosphate (MNXM9; chebi:43474), HO4P, charge -2, SMILES [H]OP(=O)([O-])[O-]
- L-ribulose 5-phosphate (MNXM901; chebi:58226), C5H9O8P, charge -2, SMILES O=C(CO)[C@@H](O)[C@@H](O)COP(=O)([O-])[O-]
- H2O (WATER; mnx:WATER), H2O, charge 0, SMILES [H]O[H]

The same reaction in each source database:
- Rhea 79819: L-ribulose 5-phosphate + H2O = L-ribulose + phosphate
